MNXR152555: UDP-glucose:limonoate-A-ring-lactone glucosyltransferase

Reaction: UDP + 2 H(+) + limonin 17-beta-D-glucoside = UDP-alpha-D-glucose + Limonoate A-ring-lactone
Mass and charge balanced.
EC numbers: 2.4.1.210 (limonoid glucosyltransferase)

The same reaction in each source database:
- KEGG R08859 (UDP-glucose:limonoate-A-ring-lactone glucosyltransferase): Limonoate A-ring-lactone + UDP-glucose <=> Glucosyl-limonin + UDP
- ModelSEED rxn14140 (UDP-glucose:limonoate-A-ring-lactone glucosyltransferase; R08859): UDP-glucose + Limonoate A-ring-lactone = UDP + Glucosyl-limonin
